Text mining of the figure suggests these Homo sapiens genes: P2RY1, HSPG2, PLCE1, PLCZ1, PLCB1, PLCB2, PLCB3, PLCB4, PLCD1, PLCD3, PLCD4, PLCG1, PLCG2, GNAQ, GNA11, GNA14, GNA15, WDTC1, P2RY12, GNAO1, GNAI1, GNAI2, GNAI3, GNAT1, GNAT2, GNAT3, GNAZ, PIK3CA, PIK3CB, PIK3CD, PIK3CG, PIK3R3, PIK3R4, PIK3R5, PIK3R6, PIK3R1, PIK3R2, PRRT2, PRKCA, PRKCB, PRKCD, PRKCE, PRKCG, PRKCH, PRKCI, PRKCQ, PRKCZ, PRKD3, MAPK1, MAPK3, MAPK11, MAPK12, MAPK13, MAPK14, MAPK8, MAPK9, MAPK10, CRK, AIMP2, GRAP2, AHSA1, POLDIP2, AKT1, AKT2, AKT3, GSK3B

Caption: Natural compounds regulate platelet aggregation through ADP receptor pathways
Paper: A review of natural compounds to regulate platelet aggregation: molecular mechanism and research advance. Yi Hou, et al. Front Pharmacol. 2025;16(NA). PMC12245885, F3
Pathway figure: Review of natural compounds to regulate platelet aggregation: molecular mechanism and research advance
